Candidate Homo sapiens genes, from OCR of the figure and alias matching: KRAS, PI3, PTK2, PIK3CG, PTK2B, PRKCA, BRAF, PDPK1, RAC1, ARAF, PTEN, RAF1, RIN1, RALGDS, AKT1, AKT2, RALA, GSK3B, PAK1, RHOA, RALBP1, MTOR, MKNK1, MKNK2, MAP2K7, PIK3CA, MAP2K1, MAP2K2
Candidate Mus musculus genes, from OCR of the figure and alias matching: Kras, Ptk2, Pik3cg, Ptk2b, Prkca, Braf, Pdpk1, Rac1, Araf, Pten, Raf1, Rin1, Ralgds, Akt1, Akt2, Rala, Gsk3b, Pak1, Rhoa, ap, Apk, Ralbp1, Mtor, Mknk1, Mknk2, Map2k7, Pik3ca, Map2k1, Map2k2

Caption: Time-dependent changes of gene expression of the KRAS signaling pathway after treatment of PDAC model cell lines differing by the KRAS mutation status with paclitaxel in vitro. Map of consensus in the KRAS signaling pathway expression profiles of paclitaxel (30, 100 and 300 nM) treated BxPc-3, PaCa-44 and MiaPaCa-2 cell lines treated with the same paclitaxel concentrations for 24 h (A) and 72 h (B) compared to corresponding untreated controls. Genes upregulated in a concentration dependent manner are in red (in black and white resolution represented in dark colour) and downregulated genes in green (in black and white resolution represented in light colour). Genes without differential expression are without color. Time-dependent differences are highlighted by rectangles. Changes present only after 24 h treatment are in light grey rectangles in the B part and changes present only after 72 h treatment are in dark grey rectangles in the A part. MAPK pathway scaffold is in rounded rectangle.
Paper: KRAS pathway expression changes in pancreatic cancer models by conventional and experimental taxanes. M Oliverius, et al. Mutagenesis. 2019 Dec;34(5-6):403-411. PMC6923165, F3
Pathway figure: Time-dependent changes of gene expression of the KRAS signaling pathway after treatment of PDAC model cell lines differing by the KRAS mutation status with paclitaxel in vitro
